Curated chemical-gene interactions, Comparative Toxicogenomics Database
Organism: Rattus norvegicus

Interactions in context:
- the compound inhibits the reaction [Glucose results in increased expression of AGT mRNA] (PMID 12130563)
- the compound inhibits the reaction [Glucose results in increased expression of AGT protein] (PMID 12130563)

Compound: alpha-cyano-4-hydroxycinnamate (MeSH C007175)
